Pathway: L-arginine biosynthesis
Organism: Syntrophomonas wolfei subsp. wolfei (strain DSM 2245B / Goettingen)

Class: Amino-acid biosynthesis

Regulator: Arginine repressor, gene argR (Swol_0585), UniProt Q0AZD9
  Location: Cytoplasm
  Function: Regulates arginine biosynthesis genes.

Sub-pathway: N(2)-acetyl-L-ornithine from L-glutamate
Step 2 of 4: Acetylglutamate kinase, gene argB (Swol_2289), UniProt Q0AUM4, EC 2.7.2.8
  N-acetyl-L-glutamate + ATP = N-acetyl-L-glutamyl 5-phosphate + ADP [RHEA:14629]
  Location: Cytoplasm
  Evidence for the pathway: by sequence model
